3,4-Dihydroanhydrorhodovibrin (cpd14617) in ModelSEED biochemistry

formula C41H60O, charge 0, mass 568.0; SMILES COC(C)(C)CCC/C(C)=C/C=C/C(C)=C/C=C/C(C)=C/C=C/C=C(C)/C=C/C=C(C)/C=C/C=C(\C)CCC=C(C)C; InChIKey DNWNJIQHOASZFU-VDCOAXMOSA-N

KEGG C15886

Formed in:
- S-Adenosyl-L-methionine + Rhodopin <=> S-Adenosyl-homocysteine + H+ + 3,4-Dihydroanhydrorhodovibrin (rxn07358, EC 2.1.1.210)
Consumed in:
- H2O + 3,4-Dihydroanhydrorhodovibrin <=> 3',4'-Dihydrorhodovibrin (rxn07359, EC 4.2.1.131)